# MntR regulon

Organism: Staphylococcus haemolyticus JCSC1435
Source: RegPrecise 3
Regulator type: Transcription factor
Regulation mode: repressor
Size: 4 genes in 2 operons
Method: comparative genomics reconstruction; positions are relative to the first gene's start codon

Regulated operons:
- mntH. Site: TTATTAGGTTGACCTAAAAA at -65 (score 6.3). Genes: mntH (SH1847): Mn2+/Fe2+ transporter, NRAMP family.
- mntA-mntB-mntC. Site: AAATTAGGTTAACCTAAACT at -40 (score 6.4). Genes: mntA (SH0143): manganese ABC transport system ATPase component MntA; mntB (SH0142): manganese ABC transport system membrane protein MntB; mntC (SH0141): manganese ABC transport system substrate-binding protein MntC.

Biological process: Manganese homeostasis
Effector: Manganese ion, (Mn2+)
Regulator family: DtxR
Regulator locus tag: SH2262
Regulog: MntR - Staphylococcaceae
